GTF2B (general transcription factor IIB)
Homo sapiens, OmniPath curated transcription factor targets

Targets, with the resources that list them (322):
- PLXDC1: ENCODE-proximal
- H3-3B: ENCODE-proximal
- HES7: ENCODE-proximal
- GNG7: ENCODE-proximal
- MPZL1: ENCODE-proximal
- SRSF7: ENCODE-proximal
- ZNF280A: ENCODE-proximal
- SDE2: ENCODE-proximal
- TRMT1: ENCODE-proximal
- NUP214: ENCODE-proximal
- IER5: ENCODE-proximal
- CRKL: ENCODE-proximal
- CSKMT: ENCODE-proximal
- WDR74: ENCODE-proximal
- GTF2H4: ENCODE-proximal
- SHF: ENCODE-proximal
- B4GAT1: ENCODE-proximal
- FKBPL: ENCODE-proximal
- PRDX1: ENCODE-proximal
- H2AC21: ENCODE-proximal
- TRABD (TraB domain containing): ENCODE-proximal
- ERCC1: DoRothEA, ENCODE-proximal, ReMap
- ICMT (isoprenylcysteine carboxyl methyltransferase): ENCODE-proximal
- H2BC5: ENCODE-proximal
- SFPQ: ENCODE-proximal
- PTPN7: ENCODE-distal
- ANO3: ENCODE-distal
- TTI2: ENCODE-proximal
- RPLP0 (ribosomal protein lateral stalk subunit P0): ENCODE-proximal
- ZNF582: ENCODE-proximal
- DLK1: ENCODE-distal
- SOD1: ENCODE-proximal
- CD7: ENCODE-distal
- HPS1: ENCODE-proximal
- C8G (complement C8 gamma chain): ENCODE-proximal
- APOE: ENCODE-distal
- PCLAF: ENCODE-proximal
- GLTPD2: ENCODE-distal
- CAPG: ENCODE-distal
- PLEKHG2: ENCODE-proximal
- POLR2A: ENCODE-proximal
- ASGR1: ENCODE-distal
- CCDC116: ENCODE-proximal
- LASP1: ENCODE-proximal
- HSPA1L: ENCODE-proximal
- NBPF1: ENCODE-proximal
- ZFP36: ENCODE-proximal
- SIRT4: ENCODE-proximal
- ALDH16A1: ENCODE-proximal
- TRIM7: ENCODE-proximal
- MGAT1: ENCODE-distal
- SLC27A4: ENCODE-proximal
- FUT6: ENCODE-distal
- MAGEC2: ENCODE-distal
- FGFR3 (fibroblast growth factor receptor 3): ENCODE-distal
- RPL23A: ENCODE-proximal
- RSPH14: ENCODE-proximal
- ASPSCR1 (ASPSCR1 tether for SLC2A4, UBX domain containing): ENCODE-distal
- HNRNPR: ENCODE-distal
- PSMD5: ENCODE-proximal
- CBX3: ENCODE-proximal
- HSPA1B: ENCODE-proximal
- APBA3: ENCODE-proximal
- HSPA8: ENCODE-proximal
- BRAP: ENCODE-proximal
- ID1: ENCODE-proximal
- H2AC7: ENCODE-proximal
- ITPKC: ENCODE-proximal
- HERPUD1: ENCODE-proximal
- RPLP1: ENCODE-proximal
- PLCG2: DoRothEA, ENCODE-distal, ReMap
- ALOXE3: ENCODE-proximal
- CEACAM1: ENCODE-distal
- AMD1: ENCODE-proximal
- BTG1: ENCODE-proximal
- ZBTB37: ENCODE-proximal
- H2BC15: ENCODE-proximal
- H2AC8: ENCODE-proximal
- KNL1 (kinetochore scaffold 1): ENCODE-proximal
- TRIM48: ENCODE-proximal
- H2AC25: ENCODE-proximal
- TRMT2A: ENCODE-proximal
- CD70: ENCODE-distal
- SEC22B: ENCODE-proximal
- ADAT3 (adenosine deaminase tRNA specific 3): ENCODE-proximal
- PIH1D1: ENCODE-proximal
- H2BC13: ENCODE-proximal
- RAB11A: ENCODE-proximal
- MPHOSPH6: ENCODE-distal
- ANKRD30BL: ENCODE-proximal
- RAC1: ENCODE-proximal
- ELAVL1: ENCODE-proximal
- HEATR3: ENCODE-proximal
- HSP90AB1 (heat shock protein 90 alpha family class B member 1): ENCODE-proximal
- SDF2L1: ENCODE-proximal
- HNRNPA1: ENCODE-proximal
- CHMP6: ENCODE-proximal
- H1-2 (H1.2 linker histone, cluster member): ENCODE-proximal
- DOT1L (DOT1 like histone lysine methyltransferase): ENCODE-proximal
- SBNO2: ENCODE-proximal
- EEF1A1: ENCODE-proximal
- TRIM41: ENCODE-proximal
- PCCB: ENCODE-proximal
- NCAM2: ENCODE-proximal
- HSPA1A: ENCODE-proximal
- NACC1: ENCODE-proximal
- SACM1L (SAC1 like phosphatidylinositide phosphatase): ENCODE-proximal
- GADD45B: ENCODE-proximal
- ZNF184: ENCODE-proximal
- EBI3: ENCODE-distal
- ZNF839: ENCODE-proximal
- MAPK1: ENCODE-proximal
- AGBL5: ENCODE-proximal
- CABLES2: ENCODE-proximal
- CIRBP: ENCODE-proximal
- RPL37: ENCODE-proximal
- BDKRB1: CollecTRI, DoRothEA, TRRUST; PMID 15705059
- IL40: ENCODE-distal
- RGS1: ENCODE-distal
- RPS27: ENCODE-proximal
- PPP6R3: ENCODE-proximal
- ARSB: ENCODE-distal
- FBXO31: ENCODE-proximal
- RPL41: ENCODE-proximal
- POLR3E: ENCODE-proximal
- H2AC17: ENCODE-proximal
- LTA4H: ENCODE-proximal
- UBE2L3: ENCODE-proximal
- TM4SF5: ENCODE-distal
- RHEB: ENCODE-proximal
- HPN: ENCODE-distal
- HSPA6: ENCODE-proximal
- TAF1C: ENCODE-proximal
- DDA1: ENCODE-proximal
- AFMID: ENCODE-distal
- H2BC12: ENCODE-proximal
- RPS12: ENCODE-proximal
- EIF4A2: ENCODE-proximal
- TAF12: ENCODE-proximal
- MAT2A: ENCODE-proximal
- MAGEC1: ENCODE-distal
- DNAJB4: ENCODE-proximal
- H4C9: ENCODE-proximal
- COQ8B: ENCODE-proximal
- FUT3: ENCODE-distal
- B3GNT2: ENCODE-proximal
- H1-3: ENCODE-proximal
- UNC93B1: ENCODE-proximal
- RPL15: ENCODE-proximal
- FLNB: ENCODE-proximal
- UIMC1 (ubiquitin interaction motif containing 1): ENCODE-proximal
- H2BC21: ENCODE-proximal
- ZNF595: ENCODE-proximal
- H2AC20: ENCODE-proximal
- H2BC26 (H2B clustered histone 26): ENCODE-proximal
- TUBB4B: ENCODE-proximal
- GPRC5C: ENCODE-distal
- RDH13 (retinol dehydrogenase 13): ENCODE-proximal
- DDX5: ENCODE-proximal
- FMC1: ENCODE-proximal
- ZNF638: ENCODE-proximal
- NOTUM: ENCODE-distal
- MRPS18B: ENCODE-proximal
- SPI1: ENCODE-distal
- TOR1A: ENCODE-proximal
- H2AC12: ENCODE-proximal
- RPS2: ENCODE-proximal
- SLC29A2: ENCODE-proximal
- C19orf25: ENCODE-proximal
- H1-4: ENCODE-proximal
- HIRA: ENCODE-proximal
- FYB1: ENCODE-distal
- FADS3: ENCODE-distal
- JUND: ENCODE-proximal
- NOM1: ENCODE-proximal
- RPL36: ENCODE-proximal
- FBXW5: ENCODE-proximal
- H2BC6: ENCODE-proximal
- NUP160: ENCODE-proximal
- SULT1A4: ENCODE-distal
- NPM1: ENCODE-proximal
- NOTCH3: ENCODE-distal
- RPL12: ENCODE-distal
- MRPL39: ENCODE-proximal
- GABPB2: ENCODE-proximal
- APOC2: ENCODE-distal
- ATP6V0E2: ENCODE-proximal
- CORO1A: ENCODE-distal
- RPS18: ENCODE-proximal
- PSMB2: ENCODE-proximal
- POLG: ENCODE-proximal
- ZNFX1: ENCODE-proximal
- TESC: ENCODE-distal
- HNRNPA2B1: ENCODE-proximal
- ALDH3B1: ENCODE-proximal
- RPS9: ENCODE-proximal
- THAP7: ENCODE-proximal
- H2AC6: ENCODE-proximal
- TKFC: ENCODE-distal
- ACAP1: ENCODE-distal
- IFRD1: ENCODE-proximal
- PRMT5: ENCODE-proximal
- MINDY1: ENCODE-proximal
- HNRNPLL: ENCODE-proximal
- PIK3R5 (phosphoinositide-3-kinase regulatory subunit 5): ENCODE-distal
- ZNF764: ENCODE-proximal
- ATF3: ENCODE-proximal
- MATR3: ENCODE-proximal
- NKIRAS1: ENCODE-proximal
- ZNF718: ENCODE-proximal
- KDM4B: ENCODE-proximal
- RPS23: ENCODE-proximal
- ZBTB4 (zinc finger and BTB domain containing 4): ENCODE-proximal
- MYNN: ENCODE-proximal
- GLB1: ENCODE-proximal
- C6orf47: ENCODE-proximal
- ITGAL: ENCODE-distal
- SMU1: ENCODE-proximal
- FAM78A: ENCODE-proximal
- RPL7: ENCODE-proximal
- FXYD1: ENCODE-distal
- BCLAF1: ENCODE-proximal
- MDM4: ENCODE-proximal
- PTPRC: ENCODE-distal
- ACTRT3: ENCODE-proximal
- GRSF1: ENCODE-proximal
- PPAN: ENCODE-proximal
- SCAMP4: ENCODE-proximal
- FLVCR1: ENCODE-proximal
- EGR1 (early growth response 1): ENCODE-proximal
- UBC: ENCODE-proximal
- ECSIT: ENCODE-proximal
- DYNC1H1: ENCODE-distal
- MYO16: ENCODE-distal
- BCR: ENCODE-proximal
- ATF4: ENCODE-proximal
- BORCS6: ENCODE-proximal
- NDUFS7: ENCODE-proximal
- OAZ1: ENCODE-proximal
- DAGLB: ENCODE-proximal
- MRPL54 (mitochondrial ribosomal protein L54): ENCODE-proximal
- BRD2: ENCODE-proximal
- RFX1: ENCODE-proximal
- P4HA1: ENCODE-proximal
- SNHG12 (small nucleolar RNA host gene 12): ENCODE-proximal
- PPIL2: ENCODE-proximal
- RPS6: ENCODE-proximal
- PPP1R10: ENCODE-proximal
- HLCS: ENCODE-proximal
- SCAND3: ENCODE-proximal
- YDJC: ENCODE-proximal
- RNASE4: ENCODE-proximal
- SLC7A2: ENCODE-proximal
- LZTR1: ENCODE-proximal
- ISYNA1: ENCODE-proximal
- CTPS1: ENCODE-proximal
- FANK1: ENCODE-proximal
- SRSF3: ENCODE-proximal
- H2BC11: ENCODE-proximal
- APOC1: ENCODE-distal
- PRUNE1 (prune exopolyphosphatase 1): ENCODE-proximal
- ZNF79: ENCODE-proximal
- TMPPE: ENCODE-proximal
- TIA1: ENCODE-proximal
- BST2: ENCODE-proximal
- STX5: ENCODE-proximal
- SLC13A3: ENCODE-distal
- CAND2: ENCODE-proximal
- RGS13 (regulator of G protein signaling 13): ENCODE-distal
- H2BC17 (H2B clustered histone 17): ENCODE-proximal
- ABT1: ENCODE-proximal
- TMEM116: ENCODE-distal
- CXCL16: ENCODE-distal
- DPP9 (dipeptidyl peptidase 9): ENCODE-proximal
- HEXIM1: ENCODE-proximal
- C12orf57 (chromosome 12 open reading frame 57): ENCODE-proximal
- AP2A2: ENCODE-proximal
- RABGGTB: ENCODE-proximal
- ANG: ENCODE-proximal
- FAM168B: ENCODE-proximal
- RANBP1: ENCODE-proximal
- RAB3IL1: ENCODE-distal
- PALS2: ENCODE-distal
- MLLT1: ENCODE-proximal
- HMGN4: ENCODE-proximal
- TRAPPC14: ENCODE-proximal
- SRSF6: ENCODE-proximal
- EIF4G2: ENCODE-proximal
- SPOCD1 (SPOC domain containing 1): ENCODE-proximal
- CFAP418 (cilia and flagella associated protein 418): ENCODE-proximal
- H2AX: ENCODE-proximal
- KISS1R: ENCODE-proximal
- SNUPN: ENCODE-proximal
- POLDIP3: ENCODE-proximal
- NCOA5: ENCODE-proximal
- ARL15: ENCODE-proximal
- USP20: ENCODE-distal
- SPON2: ENCODE-distal
- ILF2: ENCODE-proximal
- PDCL: ENCODE-proximal
- GPANK1: ENCODE-proximal
- RPS29: ENCODE-proximal
- RBM17: ENCODE-proximal
- KIF2C: ENCODE-proximal
- PDE4DIP: ENCODE-proximal
- MRPL40: ENCODE-proximal
- ADGRE1: ENCODE-distal
- CLPP: ENCODE-proximal
- CSNK2B: ENCODE-proximal
- PSMB3: ENCODE-proximal
- APOM: ENCODE-proximal
- SUB1: ENCODE-distal
- ALDOC: ENCODE-distal
- RPS3A: ENCODE-proximal
- H3C3: ENCODE-proximal
- SMARCC2: ENCODE-proximal
- ZKSCAN2: ENCODE-distal
- TOP3B (DNA topoisomerase III beta): ENCODE-proximal
- PRAME: ENCODE-proximal
- NEMF: ENCODE-proximal
- CNN1: ENCODE-proximal
- RABGEF1: ENCODE-proximal
